# Steganacin
KEGG compound C10886
Also called: (-)-Steganacin

Properties:
- Formula: C24H24O9
- Exact mass: 456.1420
- Mol weight: 456.44

Pathways:
- Biosynthesis of phenylpropanoids (map01061)
- Biosynthesis of secondary metabolites (map01110)

Classification:
- Phytochemical compounds > Phenylpropanoids > Lignans > Lignans

Cross-references:
- CAS: 41451-68-7
- PubChem: 13069
- ChEBI: 9259
- KNApSAcK: C00000612
- J-GLOBAL: J360.503E
